# hsa-miR-758-3p

Organism: Homo sapiens
Source: DIANA-TarBase

Experimentally supported targets (2):
- TLR3 (toll like receptor 3)
- TLR7 (toll like receptor 7)
